sirtuin 5
Class: enzyme
Family: Histone deacetylases (HDACs)
Genes: human SIRT5; mouse Sirt5; rat Sirt5

Ligands:
- compound 2 [Maurer et al., 2012] (inhibitor, inhibition, selective; pIC50 5.6; human; PMID 24900427)
- compound 56 [PMID: 42143779] (inhibitor, inhibition; pIC50 6.5; human; PMID 42143779)